Bacteriochlorophyll biosynthesis (light-independent) in Jannaschia sp. (strain CCS1)

Class: Porphyrin-containing compound metabolism

Member: Light-independent protochlorophyllide reductase subunit B, gene bchB (Jann_0160), UniProt Q28W35, EC 1.3.7.7
  chlorophyllide a + oxidized 2[4Fe-4S]-[ferredoxin] + 2 ADP + 2 phosphate = protochlorophyllide a + reduced 2[4Fe-4S]-[ferredoxin] + 2 ATP + 2 H2O [RHEA:28202]
  Cofactors: [4Fe-4S] cluster
  Evidence for the pathway: by sequence model
Member: Light-independent protochlorophyllide reductase iron-sulfur ATP-binding protein, gene bchL (Jann_0158), UniProt Q28W37, EC 1.3.7.7
  chlorophyllide a + oxidized 2[4Fe-4S]-[ferredoxin] + 2 ADP + 2 phosphate = protochlorophyllide a + reduced 2[4Fe-4S]-[ferredoxin] + 2 ATP + 2 H2O [RHEA:28202]
  Cofactors: [4Fe-4S] cluster
  Evidence for the pathway: by sequence model
Member: Light-independent protochlorophyllide reductase subunit N, gene bchN (Jann_0161), UniProt Q28W34, EC 1.3.7.7
  chlorophyllide a + oxidized 2[4Fe-4S]-[ferredoxin] + 2 ADP + 2 phosphate = protochlorophyllide a + reduced 2[4Fe-4S]-[ferredoxin] + 2 ATP + 2 H2O [RHEA:28202]
  Cofactors: [4Fe-4S] cluster
  Evidence for the pathway: by sequence model
